Organism: Homo sapiens
Category: Metabolic

## Summary
Metabolites of Cefradine are predicted with biotransformer.

## Proteins
Cytochrome P450 3A4 (CYP3A4, P08684)

## Compounds and other labels in the diagram
Cefradine; Liver

## References
PMID 35536252

Pathway: Cefradine Predicted Metabolism Pathway new (PW175996)